Organism: Leptothrix cholodnii (strain ATCC 51168 / LMG 8142 / SP-6) (Leptothrix discophora (strain SP-6))

Member: Glycogen synthase, gene glgA (Lcho_1890), UniProt B1Y0P9, EC 2.4.1.21
  [(1->4)-alpha-D-glucosyl](n) + ADP-alpha-D-glucose = [(1->4)-alpha-D-glucosyl](n+1) + ADP + H(+) [RHEA:18189]
  Function: Synthesizes alpha-1,4-glucan chains using ADP-glucose.
  Evidence for the pathway: by sequence model

Pathway: glycogen biosynthesis (glycan biosynthesis) in Leptothrix cholodnii (strain ATCC 51168 / LMG 8142 / SP-6) (Leptothrix discophora (strain SP-6)).
